CCL27: pathway-derived functional interactions
Reactome functional interaction network. Organism: Homo sapiens.

CCL27 acts on [activation] GRK6.
CCL27 is functionally linked, without direction, to [same complex, shared input] C5AR1, CCR1, CCR10, CCR4, CCR6, CCR7, CCR8, CXCR2, CXCR4, CXCR6, GNA15, GNAI1, GNAI2, GNAI3, GNAT3, GNB1, GNB3, GNG10, GNG12, GNG2, GNG3, GNG4, GNG5, GNG7, GNG8.
CCL27 is inhibited by (-) [inhibition] GPSM1, GPSM3.